# protein arginine methyltransferase 1
Class: enzyme
Family: Protein arginine N-methyltransferases
Genes: human PRMT1; mouse Prmt1; rat Prmt1

Ligands:
AMI-1 (inhibitor, inhibition; pIC50 5.1; human; PMID 15056663)
C21 (inhibitor, inhibition; pIC50 5.7; human; PMID 21838253)
MS023 (inhibitor, inhibition, family selective; pKi 8.0; human)
RM65 (inhibitor, inhibition; pIC50 4.3; human; PMID 17570663)